Relations of Homo sapiens CRHR1 in PhosphoSitePlus, through Pathway Commons

CRHR1 has its phosphorylation controlled by PRKACA [PMID 14657255].